Protoporphyrin-IX biosynthesis in Prochlorococcus marinus (strain MIT 9215)

Class: Porphyrin-containing compound metabolism

Sub-pathway: 5-aminolevulinate from L-glutamyl-tRNA(Glu)
Step 1 of 2: Glutamyl-tRNA reductase, gene hemA (P9215_08621), UniProt A8G4E6, EC 1.2.1.70
  (S)-4-amino-5-oxopentanoate + tRNA(Glu) + NADP(+) = L-glutamyl-tRNA(Glu) + NADPH + H(+) [RHEA:12344]
  Evidence for the pathway: by sequence model
Step 2 of 2: Glutamate-1-semialdehyde 2,1-aminomutase, gene hemL (P9215_05651), UniProt A8G3J9, EC 5.4.3.8
  (S)-4-amino-5-oxopentanoate = 5-aminolevulinate [RHEA:14265]
  Cofactors: pyridoxal 5'-phosphate
  Location: Cytoplasm
  Evidence for the pathway: by sequence model

Sub-pathway: coproporphyrinogen-III from 5-aminolevulinate
Step 2 of 4: Porphobilinogen deaminase, gene hemC (P9215_05771), UniProt A8G3L1, EC 2.5.1.61
  4 porphobilinogen + H2O = hydroxymethylbilane + 4 NH4(+) [RHEA:13185]
  Cofactors: dipyrromethane
  Evidence for the pathway: by sequence model
Step 4 of 4: Uroporphyrinogen decarboxylase, gene hemE (P9215_06651), UniProt A8G3U9, EC 4.1.1.37
  uroporphyrinogen III + 4 H(+) = coproporphyrinogen III + 4 CO2 [RHEA:19865]
  Location: Cytoplasm
  Evidence for the pathway: by sequence model

Sub-pathway: protoporphyrinogen-IX from coproporphyrinogen-III (O2 route)
Step 1 of 1: Oxygen-dependent coproporphyrinogen-III oxidase, gene hemF (P9215_18541), UniProt A8G786, EC 1.3.3.3
  coproporphyrinogen III + O2 + 2 H(+) = protoporphyrinogen IX + 2 CO2 + 2 H2O [RHEA:18257]
  Cofactors: a divalent metal cation
  Location: Cytoplasm
  Evidence for the pathway: by sequence model
